One subsystem of OptFlux repository model AraGEM, a genome-scale metabolic model of Arabidopsis thaliana: 42 reactions and 100 genes.

1. glycosyl hydrolase family 31, located in endomembrane system, EC 3.2.1.20
   Maltose_c + H2O_c -> 2 alpha-D-Glucose_c  (cytosol)
   Genes: AT3G45940 or AT5G11720 or RSW3

2. hexokinase, putative, EC 2.7.1.2
   ATP_c + alpha-D-Glucose_c -> ADP_c + alpha-D-Glucose 6-phosphate_c  (cytosol)
   Genes: HXK3 or HXK2 or HXK1 or HKL3

3. phosphoglucomutase, cytoplasmic, putative / glucose phosphomutase, putative, EC 5.4.2.5
   D-Glucose 1-phosphate <-> alpha-D-Glucose 6-phosphate_c  (cytosol)

4. glycosyl transferase family 20 protein / trehalose-phosphatase family protein, EC 2.4.1.15
   UDP-glucose + alpha-D-Glucose 6-phosphate_c -> UDP + alpha,alpha'-Trehalose 6-phosphate  (cytosol)
   Genes: TPS7 or TPS2 or TPS3 or TPS1 or TPS4

5. glycosyl transferase family 20 protein / trehalose-phosphatase family protein, EC 2.4.1.15
   alpha,alpha'-Trehalose 6-phosphate + H2O_c -> alpha,alpha-Trehalose + Orthophosphate_c  (cytosol)
   Genes: TPS7 or TPS2 or TPS3 or TPS1 or TPS4

6. glycosyl hydrolase family protein 37 / trehalase, putative, EC 3.2.1.28
   alpha,alpha-Trehalose + H2O_c -> 2 D-Glucose  (cytosol)
   Genes: TRE1

7. glucose-6-phosphate isomerase, putative, EC 5.3.1.9
   alpha-D-Glucose 6-phosphate_c <-> beta-D-Fructose 6-phosphate  (cytosol)
   Genes: PGI1 or AT5G42740

8. sucrose-phosphate synthase, putative, EC 2.4.1.14
   UDP-glucose + beta-D-Fructose 6-phosphate -> UDP + Sucrose 6-phosphate  (cytosol)
   Genes: SPS1F

9. beta-fructosidase (BFRUCT4) / beta-fructofuranosidase / invertase, vacuolar, EC 3.2.1.26
   Sucrose 6-phosphate + H2O_c -> beta-D-Fructose_c + alpha-D-Glucose 6-phosphate_c  (cytosol)
   Genes: ATBETAFRUCT4 or AT1G62660 or cwINV4 or ATBFRUCT1

10. pfkB-type carbohydrate kinase family protein, EC 2.7.1.1, 2.7.1.4
   ATP_c + beta-D-Fructose_c -> ADP_c + beta-D-Fructose 6-phosphate  (cytosol)
   Genes: AT1G06030 or HXK3 or AT1G66430 or HXK2 or AT2G31390 or AT3G59480 or AT4G10260 or HXK1 or HKL3 or AT5G51830

11. Sucrose-6-phosphate phosphohydrolase, EC 3.1.3.24
   Sucrose 6-phosphate + H2O_c -> Sucrose_c + Orthophosphate_c  (cytosol)

12. beta-fructosidase (BFRUCT4) / beta-fructofuranosidase / invertase, vacuolar, EC 3.2.1.48
   Sucrose_c + H2O_c -> beta-D-Fructose_c + alpha-D-Glucose_c  (cytosol)

13. sucrose synthase, putative / sucrose-UDP glucosyltransferase, putative, EC 2.4.1.13
   UDP-glucose + D-Fructose <-> UDP + Sucrose_c  (cytosol)
   Genes: SUS4 or SUS1 or SUS2

14. pectinesterase family protein, EC 3.1.1.11
   Pectin + H2O_c -> Methanol + Pectate  (cytosol)
   Genes: AT1G11590 or PME2 or AT2G45220 or VGDH1 or AT3G43270 or AT5G04970 or AT5G19730 or AT5G49180

15. exopolygalacturonase / galacturan 1,4-alpha-galacturonidase (PGA3) / pectinase, EC 3.2.1.15, 3.2.1.67
   Pectate + H2O_c -> D-Galacturonate + Pectate  (cytosol)
   Genes: PGA4 or AT3G07850 or AT3G15720 or AT3G59850 or AT5G14650 or AT5G17200

16. glycosyl hydrolase family 3 protein, EC 3.2.1.21
   D-Glucoside + H2O_c -> ROH + alpha-D-Glucose_c  (cytosol)
   Genes: BXL2 or BGLU40 or BGLU15 or BGLU17 or BGLU44 or AT3G47000 or AT3G47050 or BGLU12 or BGLU13

17. glycoside hydrolase family 77 protein, located in cytosol, EC 2.4.1.25
   Maltose_c -> Amylose + Glucose  (cytosol)
   Genes: DPE2 or DPE1

18. glucoamylase, EC 3.2.1.10
   Dextrin + H2O_c -> 2 alpha-D-Glucose_c  (cytosol)

19. NAD+ phosphohydrolase, EC 3.1.4.1, 3.6.1.9
   NAD+ + H2O_c -> AMP_c + Nicotinamide D-ribonucleotide  (cytosol)

20. glycosyl hydrolase family 3 protein, EC 3.2.1.21
   Cellobiose + H2O_c -> 2 beta-D-Glucose  (cytosol)
   Genes: BXL2 or BGLU40 or BGLU15 or BGLU17 or BGLU44 or AT3G47000 or AT3G47050 or BGLU12 or BGLU13

21. alpha-xylosidase, putative; located in endomembrane system, EC 3.2.1.20
   Maltose_p + H2O_p -> 2 alpha-D-Glucose_p  (plastid)
   Genes: AT3G45940 or AT5G11720 or RSW3

22. UDP-glucose 6-dehydrogenase, putative, EC 1.1.1.22
   UDP-glucose + H2O_c + 2 NAD+ -> UDP-glucuronate + 2 NADH + H+_c  (cytosol)
   Genes: UGD1 or UGD2 or UGD3 or UDG4

23. UDP-glucuronate decarboxylase, EC 4.1.1.35
   UDP-glucuronate -> UDP-D-xylose + CO2_c  (cytosol)

24. 1,4-beta-D-xylan synthase, EC 2.4.2.24
   UDP-D-xylose -> UDP + 1,4-beta-D-Xylan  (cytosol)

25. xylan 1,4-beta-xylosidase, EC 3.2.1.37
   1,4-beta-D-Xylan + H2O_c -> D-Xylose_c  (cytosol)

26. UDP-glucose pyrophosphorylase, EC 2.7.7.9
   UTP_c + D-Glucose 1-phosphate -> Pyrophosphate_c + UDP-glucose  (cytosol)
   Genes: UGP2

27. glucose-1-phosphate adenylyltransferase, putative / ADP-glucose pyrophosphorylase, putative (APS2), EC 2.7.7.27
   ATP_c + D-Glucose 1-phosphate <-> Pyrophosphate_c + ADP-glucose  (cytosol)
   Genes: APS2 or APL2 or APL3 or APL1 or ADG1

28. ADP-sugar diphosphatase, EC 3.6.1.21
   ADP-glucose + H2O_c -> AMP_c + D-Glucose 1-phosphate  (cytosol)
   Genes: NF

29. cellulose synthase, EC 2.4.1.12
   UDP-glucose -> UDP + Cellulose_c  (cytosol)
   Genes: CESA9 or CESA10 or IRX1 or CESA1 or CESA2 or CEV1 or CESA5 or IRX3 or CESA4 or CESA6

30. glycosyl hydrolase family 9 protein, EC 3.2.1.91
   2 Cellulose_c + H2O_c -> Cellobiose  (cytosol)

31. glycosyl hydrolase family 3 protein, EC 3.2.1.21
   Cellulose_c + H2O_c -> beta-D-Glucose  (cytosol)
   Genes: BXL2 or BGLU40 or BGLU15 or BGLU17 or BGLU44 or AT3G47000 or AT3G47050 or BGLU12 or BGLU13

32. glycosyl hydrolase family 17 protein, EC 3.2.1.39
   1,3-beta-D-Glucan + H2O_c -> D-Glucose + 1,3-beta-D-Glucan  (cytosol)
   Genes: BGL2

33. glucose-1-phosphate adenylyltransferase, putative / ADP-glucose pyrophosphorylase, putative (APS2), EC 2.7.7.27
   ATP_p + D-Glucose 1-phosphate <-> Pyrophosphate_p + ADP-glucose  (plastid)
   Genes: APS2 or APL2 or APL3 or APL1 or ADG1

34. starch synthase, EC 2.4.1.21
   ADP-glucose -> ADP_p + Amylose  (plastid)

35. 1,4-alpha-glucan branching enzyme / starch branching enzyme class II (SBE2-1), EC 2.4.1.18
   2 Amylose -> Starch_p  (plastid)
   Genes: SBE2.1 or SBE2.2

36. alpha-amylase, AMY3, putative / 1,4-alpha-D-glucan glucanohydrolase, putative, EC 3.2.1.1
   Starch_p + H2O_p -> Dextrin + H2O_p  (plastid)
   Genes: AMY1

37. [matodextrin has been excluded, C unbalanced]beta-amylase (BMY1) / 1,4-alpha-D-glucan maltohydrolase, EC 3.2.1.2
   Starch_p -> Maltose_p  (plastid)
   Genes: CT-BMY

38. glycosyl hydrolase family 77 (4-alpha-glucanotransferase); DPE1, chloroplastic, EC 2.4.1.25
   Maltose_p -> Amylose + Glucose  (plastid)
   Genes: DPE2 or DPE1

39. glucan phosphorylase, putative, EC 2.4.1.1
   Amylose + Orthophosphate_p -> D-Glucose 1-phosphate  (plastid)
   Genes: PHS1 or PHS2

40. phosphoglucomutase, cytoplasmic, putative / glucose phosphomutase, putative, EC 5.4.2.5
   D-Glucose 1-phosphate <-> alpha-D-Glucose 6-phosphate_p  (plastid)

41. glucose-6-phosphate isomerase, putative, EC 5.3.1.9
   alpha-D-Glucose 6-phosphate_p <-> beta-D-Fructose 6-phosphate  (plastid)
   Genes: PGI1 or AT5G42740

42. RuvB DNA helicase-related protein, EC 3.6.1.-
   Isomaltose + ATP_c + H2O_c -> Isomaltose + Orthophosphate_c + ADP_c  (cytosol)
   Genes: UVH6 or emb2411 or RECQ4A or emb1507 or AT1G27880 or RECQL2 or FANCM or emb1688 or AT1G79890 or AT2G01440 or CHR5 or AT2G33730 or RAD54 or LOS4 or XPB2 or AT5G51280 or AT5G61140 or AT5G67630

Subsystem: Starch and sucrose metabolism